GGNBP1 (Homo sapiens): relations recorded in Comparative Toxicogenomics Database

GGNBP1 is affected by aristolochic acid A [PMID 33212167]; silicon dioxide [PMID 25895662]; sodium arsenite [PMID 34032870].